Organism: Arabidopsis thaliana
Source: PlantGSEA

Genes (19):
APL1, PGM, ADG1, AT5G42740, SBE2.2, PGM3, APL3, PGI1, APL4, PGM2, APS2, DRT101, AT5G65685, APL2, SS4, SBE2.1, SS3, EMB2729, GBSS1

Gene list: STARCH_BIOSYNTHESIS
starch biosynthesis
Collection: other
